MNXR140228: RXN-11347.c

Reaction: UMP (MNXM1104823) + Und-PP-MurNAc-L-Ala-gamma-D-Glu-L-Lys-D-Ala (MNXM12378) = di-trans,octa-cis-undecaprenyl phosphate (MNXM1372532) + UDP-N-acetyl-alpha-D-muramoyl-L-alanyl-gamma-D-glutamyl-L-lysyl-D-alanine (MNXM91324)
Mass and charge balanced.
EC numbers: 2.7.8.13 (phospho-N-acetylmuramoyl-pentapeptide-transferase)

The same reaction in each source database:
- MetaCyc RXN-11347: UDP-N-acetyl-alpha-D-muramoyl-L-alanyl-gamma-D-glutamyl-L-lysyl-D-alanine + di-trans,octa-cis-undecaprenyl phosphate => Und-PP-MurNAc-L-Ala-gamma-D-Glu-L-Lys-D-Ala + UMP
- ModelSEED rxn21658 (RXN-11347.c): di-trans,poly-cis-Undecaprenyl phosphate + UDP-Mur2Ac(oyl-L-Ala-g-D-Glu-L-Lys-D-Ala) = UMP + N-acetylmuramoyl-L-alanyl-gamma-D-glutamyl-L-lysyl- D-alanyl-diphosphoundecaprenol
- ModelSEED rxn38328 (RXN-11347.e): di-trans,poly-cis-Undecaprenyl phosphate + UDP-Mur2Ac(oyl-L-Ala-g-D-Glu-L-Lys-D-Ala) = UMP + N-acetylmuramoyl-L-alanyl-gamma-D-glutamyl-L-lysyl- D-alanyl-diphosphoundecaprenol
